Caption: (a) Functional transition network that shows functional remodeling of heart proteome in response to IF12 (a), IF16 (b), and EOD (c) GSEA for biological processes and pathways performed for each IF regimen comparison is shown as an enrichment map. Functions significantly enriched (p<0.01, nominal p-value from empirical phenotype-based permutation test in GSEA) among the upregulated and downregulated proteins for each comparison are indicated by red and blue nodes, respectively. The size of the nodes indicates the number of proteins within the node and edges link nodes that share common proteins. (d) Functional processes and pathways altered by changes in transcriptome and proteome abundances through different IF regimens (Benjamini-Hochberg FDR <0.05, 2-D annotation enrichment using MANOVA test). Each dot on the plot represents a modulation in pathway or process. The scores indicate abundance changes of transcriptome or proteome levels over AL. Upregulation and downregulation of components are denoted by positive and negative scores, respectively. n=4–5 mice in each experimental group.
Paper: Multiomics analyses reveal dynamic bioenergetic pathways and functional remodeling of the heart during intermittent fasting. Thiruma V Arumugam, et al. eLife. 2023;12:RP89214. PMC10538958, F2
Pathway figure: Differential effects of IF regimen functional processes
